Receptor: ADGRF5
Organism: Homo sapiens
Protein name: Adhesion G protein-coupled receptor F5

Ligands in cell-cell communication lists:
- Glycerol: listed by MetaLinksDB; metabolite binding; score 545
- Sulfate: listed by MetaLinksDB; metabolite binding; score 545
- TREML2 (Trem-like transcript 2 protein): listed by Cellinker (via LIANA)